T Cell Receptor Signaling (SBML model, repository sybila/biodivine-boolean-models) (part 1 of 3)

Publication: PMID 17722974

Cellular decisions are determined by complex molecular interaction networks. Large-scale signaling networks are currently being reconstructed, but the kinetic parameters and quantitative data that would allow for dynamic modeling are still scarce. Therefore, computational studies based upon the structure of these networks are of great interest. Here, a methodology relying on a logical formalism is applied to the functional analysis of the complex signaling network governing the activation of T cells via the T cell receptor, the CD4/CD8 co-receptors, and the accessory signaling receptor CD28. Our large-scale Boolean model, which comprises 94 nodes and 123 interactions and is based upon well-established qualitative knowledge from primary T cells, reveals important structural features (e.g., feedback loops and network-wide dependencies) and recapitulates the global behavior of this network for an array of published data on T cell activation in wild-type and knock-out conditions. More importantly, the model predicted unexpected signaling events after antibody-mediated perturbation of CD28 and after genetic knockout of the kinase Fyn that were subsequently experimentally validated. Finally, we show that the logical model reveals key elements and potential failure modes in network functioning and provides candidates for missing links. In summary, our large-scale logical model for T cell activation proved to be a promising in silico tool, and it inspires immunologists to ask new questions. We think that it holds valuable potential in foreseeing the effects of drugs and network modifications.

Compartments: extracellular; cytosol

Species
- tcrlig_input [extracellular]: symbol S_53; fixed. External node of the T Cell Receptor Signaling (2007) paper.
- lckr_input [extracellular]: symbol S_56; fixed. External node of the T Cell Receptor Signaling (2007) paper.
- cd4 [extracellular]: symbol S_57; fixed. External node of the T Cell Receptor Signaling (2007) paper.
- unknown_input [extracellular]: symbol S_72; fixed. External node of the T Cell Receptor Signaling (2007) paper.
- unknown_input2 [extracellular]: symbol S_84; fixed. External node of the T Cell Receptor Signaling (2007) paper.
- unknown_input3 [extracellular]: symbol S_92; fixed. External node of the T Cell Receptor Signaling (2007) paper.
- cd28_input [extracellular]: symbol S_101; fixed. External node of the T Cell Receptor Signaling (2007) paper.
- cblb [cytosol]: symbol S_1; initial 0; levels 0-1. E3 ubiquitin-protein ligase CBL-B UniProt ID: Q13191 Gene Name: CBLB Gene ID: 868
- dag [cytosol]: symbol S_2; initial 0; levels 0-1. Diacylglycerol PubChem ID: 6026790
- ship1 [cytosol]: symbol S_3; initial 0; levels 0-1
- pi3k [cytosol]: symbol S_4; initial 0; levels 0-1. PIK3CA = phosphoinositide-3-kinase, catalytic, alpha polypeptide UniProt ID: P42336
- p27k [cytosol]: symbol S_5; initial 0; levels 0-1. Cyclin-dependent kinase inhibitor 1B UniProt ID: P46527
- bclxl [cytosol]: symbol S_6; initial 0; levels 0-1. Bcl-2-like protein 1 (BCL2L1) UniProt Accession ID: Q07817 B-cell CLL/lymphoma2 (BCL2) UniProt Accession ID: P10415
- tcrb [cytosol]: symbol S_7; initial 0; levels 0-1. This is an ambiguous node representing a T cell receptor bound to its ligand [1].
- lckr [cytosol]: symbol S_8; initial 0; levels 0-1. This node indicates a reservoir pool of lck. In the case where two pools of a molecule were considered, a?reservoir? was included which was required for both pools. This allows to perform a simultaneous knock-out of both pools. [1].
- dgk [cytosol]: symbol S_9; initial 0; levels 0-1. There are several different individual diacylglycerol kinases. Diacylglycerol kinase alpha, UniProt ID: P23743 Diacylglycero
- mlk3 [cytosol]: symbol S_10; initial 0; levels 0-1. Mitogen-activated protein kinase kinase kinase 11 UniProt ID: Q16584
- cd45 [cytosol]: symbol S_11; initial 0; levels 0-1. Protein Tyrosine Phosphatase, receptor type, C UniProt ID: P08575
- tcrp [cytosol]: symbol S_12; initial 0; levels 0-1. Represents a T-cell Receptor phosphorylated [1].
- vav1 [cytosol]: symbol S_13; initial 0; levels 0-1. Proto-oncogene vav UniProt ID: P15498
- bad [cytosol]: symbol S_14; initial 0; levels 0-1. Bcl2 antagonist of cell death Uniprot ID: Q92934 Gene Name: BAD Gene ID: 572
- bcat [cytosol]: symbol S_15; initial 0; levels 0-1. Can occur in the cytosol or the mitochondria. Branched-chain-amino-acid aminotransferase, cytosolic, UniProt ID: P54687 Branched-chain-amino-acid aminotransferase, mitochondrial.
- lat [cytosol]: symbol S_16; initial 0; levels 0-1. Linker for Activation of T-cells UniProt ID: O43561 Gene Name: LAT Gene ID: 27040
- bcl10 [cytosol]: symbol S_17; initial 0; levels 0-1
- fyn [cytosol]: symbol S_18; initial 0; levels 0-1. FYN oncogene related to SRC, FGR, YES
- mekk1 [cytosol]: symbol S_19; initial 0; levels 0-1. Mitogen-activated protein kinase kinase kinase 1 UniProt ID: Q13233
- creb [cytosol]: symbol S_20; initial 0; levels 0-1. cAMP responsive element binding protein 1 Cyclic AMP-responsive element-binding protein 1 UniProt ID: P16220 Gene Name: CREB1
- cd28 [cytosol]: symbol S_21; initial 0; levels 0-1. T-cell-specific surface glycoprotein CD28
- vav3 [cytosol]: symbol S_22; initial 0; levels 0-1. Guanine nucleotide exchange factor VAV3 UniProt ID: Q9UKW4 Gene Name: VAV3
- tcrlig [cytosol]: symbol S_23; initial 0; levels 0-1. Ligand of T cell receptor (peptide-MHC complex or antibody) There are multiple ligands that bind to the various T cells. Class I peptide-MHC complexes display to and are recognized by CD8+ T cells. Class II peptide MHC co
- ikkg [cytosol]: symbol S_24; initial 0; levels 0-1. Recommended name: NF-kappa-B essential modulator
- calpr1 [cytosol]: symbol S_25; initial 0; levels 0-1
- raf [cytosol]: symbol S_26; initial 0; levels 0-1
- gads [cytosol]: symbol S_27; initial 0; levels 0-1. Scaffolding protein GRB2-related adapter protein 2 (GADS)
- camk2 [cytosol]: symbol S_28; initial 0; levels 0-1. Calcium/calmodulin-dependent protein kinase type II subunit beta UniProt ID: Q13554
- fkhr [cytosol]: symbol S_29; initial 0; levels 0-1. Forkhead box protein O1 UniProt ID: Q12778
- pkb [cytosol]: symbol S_30; initial 0; levels 0-1. Uniprot ID: P31749
- rac1p1 [cytosol]: symbol S_31; initial 0; levels 0-1. Ras-related C3 botulinum toxin substrate 1 UniProt ID: P63000 In this model, rac1p1 represents a
- shp2 [cytosol]: symbol S_32; initial 0; levels 0-1. Tyrosine-protein phosphatase non-receptor type 11 UniProt ID: Q06124 Gene Name: PTPN11
- grb2 [cytosol]: symbol S_33; initial 0; levels 0-1. Growth factor receptor-bound protein 2 UniProt ID: P62993 Gene Name: GRB2 Gene ID: 2885
- itk [cytosol]: symbol S_34; initial 0; levels 0-1. IL2-inducible T-cell kinase Tyrosine-protein kinase ITK/TSK UniProt ID: Q08881 Gene Name: ITK
- ap1 [cytosol]: symbol S_35; initial 0; levels 0-1. AP-1 complex subunit gamma-1 UniProt ID: O43747 Gene Name: JUN Gene ID: 3725
- nfat [cytosol]: symbol S_36; initial 0; levels 0-1. nuclear factor of activated T-cells, cytoplasmic, calcineurin-dependent (NFAT homolog)
- p70s [cytosol]: symbol S_37; initial 0; levels 0-1. Ribosomal protein S6 kinase, 70kDa, polypeptide 1 UniProt ID: P23443
- gsk3 [cytosol]: symbol S_38; initial 0; levels 0-1. Glycogen synthase kinase 3 Either:
- slp76 [cytosol]: symbol S_39; initial 0; levels 0-1. Recommended name: Lymphocyte cytosolic protein 2
- rac1p2 [cytosol]: symbol S_40; initial 0; levels 0-1. Ras-related C3 botulinum toxin substrate 1 UniProt ID: P63000 In this model, rac1p2 represents a
- abl [cytosol]: symbol S_41; initial 0; levels 0-1. c-abl oncogene 1, non-receptor tyrosine kinase UniProt ID: P
- xx [cytosol]: symbol S_42; initial 0; levels 0-1. Yet unidentified kinase known to be activated by cdc28 and to activate vav1 [1].
- hpk1 [cytosol]: symbol S_43; initial 0; levels 0-1. Mitogen-activated protein kinase kinase kinase kinase 1 UniProt ID: Q92918
- p21c [cytosol]: symbol S_44; initial 0; levels 0-1. Cyclin-dependent kinase inhibitor 1 UniProt ID: P38936
- csk [cytosol]: symbol S_45; initial 0; levels 0-1. c-src tyrosine kinase UniProt ID: P41240
- nfkb [cytosol]: symbol S_46; initial 0; levels 0-1. nuclear factor of kappa light polypeptide gene enhancer in B-cells 1 & RELA
- mkk4 [cytosol]: symbol S_47; initial 0; levels 0-1. Dual specificity mitogen-activated protein kinase kinase 4 UniProt ID: P45985
- gap [cytosol]: symbol S_48; initial 0; levels 0-1. GTPase-activating protein 1 (GAP1) [fruit fly] UniProt ID: P48423 Gene Name: gap1
- cre [cytosol]: symbol S_49; initial 0; levels 0-1. Transcription factor cAMP response elements (CRE)